Ado-Trastuzumab Emtansine
Rattus norvegicus, Comparative Toxicogenomics Database, MeSH D000080044

Effects on cell and tissue processes:
- Ado-Trastuzumab Emtansine results in increased negative regulation of mitotic cell cycle, in Liver, Hepatocytes (PMID 24035823)
- Ado-Trastuzumab Emtansine results in increased negative regulation of mitotic cell cycle, in Liver, Bile Ducts, Epithelium (PMID 24035823)
- Ado-Trastuzumab Emtansine results in increased negative regulation of mitotic cell cycle, in Liver, Kupffer Cells (PMID 24035823)
